UMP biosynthesis via de novo pathway in Bordetella bronchiseptica (strain ATCC BAA-588 / NCTC 13252 / RB50) (Alcaligenes bronchisepticus)

Class: Pyrimidine metabolism

Sub-pathway: (S)-dihydroorotate from bicarbonate
Step 2 of 3: Aspartate carbamoyltransferase catalytic subunit, gene pyrB (BB4403), UniProt Q7WF77, EC 2.1.3.2
  carbamoyl phosphate + L-aspartate = N-carbamoyl-L-aspartate + phosphate + H(+) [RHEA:20013]
  Evidence for the pathway: by sequence model

Sub-pathway: orotate from (S)-dihydroorotate (quinone route)
Step 1 of 1: Dihydroorotate dehydrogenase (quinone), gene pyrD (BB3975), UniProt Q7WGE4, EC 1.3.5.2
  (S)-dihydroorotate + a quinone = orotate + a quinol [RHEA:30187]
  Cofactors: FMN
  Location: Cell membrane; Peripheral membrane protein
  Evidence for the pathway: by sequence model

Sub-pathway: UMP from orotate
Step 1 of 2: Orotate phosphoribosyltransferase, gene pyrE (BB4533), UniProt Q7WEU9, EC 2.4.2.10
  orotidine 5'-phosphate + diphosphate = orotate + 5-phospho-alpha-D-ribose 1-diphosphate [RHEA:10380]
  Cofactors: Mg(2+)
  Function: Catalyzes the transfer of a ribosyl phosphate group from 5-phosphoribose 1-diphosphate to orotate, leading to the formation of orotidine monophosphate (OMP).
  Evidence for the pathway: by sequence model
Step 2 of 2: Orotidine 5'-phosphate decarboxylase, gene pyrF (BB0957), UniProt Q7WNS8, EC 4.1.1.23
  orotidine 5'-phosphate + H(+) = UMP + CO2 [RHEA:11596]
  Evidence for the pathway: by sequence model
